methyl indole-3-acetate interconversion

Organism: Arabidopsis thaliana
Source: AraCyc PMN 17

Identifier: PWY0A-6303
Pathway class: Auxin Biosynthesis
References: PMID 16169896, 18467465, 19369216, 15749753, 17916738, 18367217

Summary:
Indole-3-acetic acid (IAA) is an abundant form of the potent phytohormone auxin. It affects many aspects of plant growth and development and also participates in responses to biotic and abiotic stimuli [PMID 15749753, 18541211]. IAA can be conjugated to a number of small molecules, including sugars and amino acids and it can be modified with additional functional groups, including a methyl group. All of these additions, including methylation, can affect the biological activity and biochemical properties of this important hormone [PMID 15749753]. The biological relevance of methyl IAA (MeIAA) is still under investigation. The addition of a methyl group to IAA converts it from an acid to a nonpolar compound and should enable it to cross membranes more easily. [PMID 18467465]. Some experiments suggest that MeIAA is an inactive form of IAA [PMID 18467465]. On the other hand, several studies have shown that the exogenous application of MeIAA can cause auxin-like phenotypic changes in plants, and, in some cases, the phenotypes are even stronger than when IAA is applied directly [PMID 16169896, 17926040]. Therefore, if MeIAA is inactive, this suggests that plants must have adequate levels of MeIAA methylesterase activity to convert exogenously applied MeIAA to IAA. Endogenous MeIAA, like methyl salicylate [PMID 17916738], may be a transport form of the hormone that is moved from its site of production to a site of auxin activity and then transformed into active IAA by methylesterases [PMID 18467465]. MeIAA is difficult to detect in plants [PMID 16169896, 18467465], and this compound only accumulates at very low levels in Arabidopsis [PMID 18367217] however it has been observed in a number of plant species (catalogued in KNApSAcK). In addition, the phenotypic effects caused by changes the levels of IAMT or MES activity in plants argue that this pathway is important for normal plant growth and development [PMID 16169896, 18467465]. Additional work will be needed to clarify the biological role of MeIAA and to identify the taxonomic distribution of this pathway that can reversibly methylate an important regulator of plant growth, development, and environmental response. Please note: Neither MeIAA nor MeIAA methylesterase activity have been experimentally verified in Populus trichocarpa or Picea glauca even though both have active IAA methyltransferases [PMID 17499822, 19369216]. However, it seems likely that the back reaction occurs. Notably, Populus trichocarpa and other Picea species do have predicted proteins with high similarity to the MeIAA methylesterase from Arabidopsis.

Steps:
1. S-adenosyl-L-methionine + (indol-3-yl)acetate => methyl (indol-3-yl)acetate + S-adenosyl-L-homocysteine (EC 2.1.1.278; RXN-9825)
   enzyme: indole-3-acetate carboxyl methyltransferase, encoded by AT5G55250; evidence: PMID 18367217, 16169896, 12897246, 17499822. Note: IAMT1 is capable of methylating indole-3-acetic acid (IAA) in vitro [PMID 12897246, 16169896]. Methylation fundamentally affects the biochemical properties of this major phytohormone by changing it from an acidic compound to a nonpolar compound. The biological function of methyl-IAA (MeIAA) is still under investigation, but, low levels of this compound can be detected in Arabidopsis tissue [PMID 18367217]. In addition, overexpression of the IAMT1 enzyme can cause several auxin-related phenotypes including leaf curvature and altered gravitropism [PMID 16169896]. IAMT1 transcript expression varies across tissues and throughout development. There is a notably high level of expression in leaf margins with correlates well with the phenotypes observed in plants with altered levels of IAMT1[PMID 16169896]. IAMT1 is a member of the SABATH family of methyltransferases. Purified recombinant AtIAMT1 has a kcat of 0.092 s^-1 with (indol-3-yl)acetate and a calculated catalytic efficiency of 2200 s^-1 M^-1 (Kcat/Km) [PMID 12897246]. Structural analysis has identified the S-adenosyl-L-methionine binding pocket of the SAM-salicylic acid methyltransferase member of the SABATH family from Clarkia breweri [PMID 12897246], and AtIAMT1 shares all of the conserved amino acids in this pocket [PMID 17499822]. However, the tryptophan226 residue in the salicyclic acid binding pocket is replaced by a glycine in both PtIAMT1 and AtIAMT1, suggesting that this residue is important for determining substrate specificity [PMID 12897246, 17499822].
   follows step 2
2. methyl (indol-3-yl)acetate + H2O => (indol-3-yl)acetate + methanol (EC 3.1.1.1; RXN0A-10711)
   enzyme: methyl indole-3-acetate methylesterase, encoded by ME8 (AT2G23600); evidence: PMID 18467465, 18643994. Note: This enzyme has methylesterase activity against methyl indole-3-acetate (MeIAA), methyl salicylate (MeSA), and methyl jasmonate (MeJA) in vitro but its biological activity in vivo has not been determined [PMID 18467465]. It has a much higher affinity for MeSA than for MeJA and MeIAA in vitro [PMID 18643994].
   enzyme: methyl indole-3-acetate methylesterase, encoded by AT4G37150; evidence: PMID 18467465, 18643994. Note: This enzyme has methylesterase activity against methyl indole-3-acetate (MeIAA), methyl salicylate (MeSA), and methyl jasmonate (MeJA) in vitro but its biological activity in vivo has not been conclusively determined [PMID 18467465]. MES9 has higher activity with MeSA than MeIAA or MeJA in vitro. In addition, it can complement the systemic acquired resistance (SAR)-deficient phenotype of tobacco plants with reduced SABP2 expression. And, its transcript levels are up-regulated in response to pathogen attack. All of these suggest that MES9 likely plays a role in SA metabolism and SAR responses in vivo [PMID 18643994].
   enzyme: methyl indole-3-acetate methylesterase, encoded by AT3G10870; inhibited by Fe3+, Zn2+, Cu2+, Fe2+; evidence: PMID 18467465. Note: MES17, one of several carboxylesterases identified in Arabidopsis, can hydrolyze methyl indole-3-acetate (MeIAA) to release free IAA, an important phytohormone [PMID 18467465]. It shows substrate specificity in vitro, and, unlike several other methylesterase family members, it does not have the ability to act on methyl jamsonate, methyl salicylate, or methyl gibberellates [PMID 18467465]. A recombinant form of the enzyme purified from E.coli has a Kcat value of 0.18 s^-1 when measured using MeIAA at a pH of 7.5. The activity of this enzyme can be strongly inhibited (44%-75%) by 5 mM Fe2+, Fe3+, Cu2+, Zn 2+, whereas 5 mM Ca2+ and Mn 2+ only cause a mild reduction in enzyme activity. MES17 hydrolase activity is not affected by 5 mM Na+, Mg2+, K+, or NH4+ [PMID 18467465]. Several other methylesterases in Arabidopsis, namely MES1, MES2, MES3, MES7, MES9, MES16, and MES18 can cleave MeIAA in vitro but their in vivo role in MeIAA catabolism has not been confirmed [PMID 18467465].
   enzyme: methyl indole-3-acetate methylesterase, encoded by AT4G16690, AT2G23610; evidence: PMID 18467465. Note: This enzyme has methylesterase activity against methyl indole-3-acetate (MeIAA) and methyl jasmonate (MeJA) in vitro but its biological activity in vivo has not been determined [PMID 18467465].
   enzyme: methyl indole-3-acetate methylesterase, encoded by AT5G58310; evidence: PMID 18467465. Note: This enzyme has methylesterase activity against methyl indole-3-acetate (MeIAA) in vitro but its biological activity in vivo has not been determined [PMID 18467465].
   enzyme: carboxylesterase, encoded by AT3G29770, AT4G37140, AT1G69240, AT2G23590
   enzyme: methyl indole-3-acetate methylesterase, encoded by AT2G23560; evidence: PMID 18467465. Note: This enzyme has methylesterase activity against methyl indole-3-acetate (MeIAA) and methyl salicylate (MeSA) in vitro but its biological activity in vivo has not been determined [PMID 18467465]. Transcript levels for this gene are up-regulated following pathogen attack [PMID 18467465].
   enzyme: methyl indole-3-acetate methylesterase, encoded by AT2G23620; evidence: PMID 18467465, 18643994. Note: This enzyme has methylesterase activity against methyl indole-3-acetate (MeIAA), methyl salicylate (MeSA), and methyl jasmonate (MeJA) in vitro [PMID 18467465]. MES1 has a much higher activity with MeSA than MeIAA or MeJA in vitro. In addition, it can complement the systemic acquired resistance (SAR)-deficient phenotype of tobacco plants with reduced SABP2 expression. And, its transcript levels are up-regulated in response to pathogen attack. All of these suggest that MES1 likely plays a role in SA metabolism and SAR responses in vivo [PMID 18643994].

Genes (13): IAMT1, ACL, MES9, MES17, MES16, MES18, MES11, MES7, MES1, MEE69, MES3, MES15, MES8
